Organism: Mesocricetus auratus (Golden hamster)

Member: Dolichyl-diphosphooligosaccharide--protein glycosyltransferase subunit DAD1, gene DAD1, UniProt P61806
  Location: Endoplasmic reticulum membrane; Multi-pass membrane protein
  Function: Subunit of the oligosaccharyl transferase (OST) complex that catalyzes the initial transfer of a defined glycan (Glc(3)Man(9)GlcNAc(2) in eukaryotes) from the lipid carrier dolichol-pyrophosphate to an asparagine residue within an Asn-Xaa-Ser/Thr consensus motif in nascent polypeptide chains, the first step in protein N-glycosylation. N-glycosylation occurs cotranslationally and the complex associates with the Sec61 complex at the channel-forming translocon complex that mediates protein translocation across the endoplasmic reticulum (ER). All subunits are required for a maximal enzyme activity.
  Evidence for the pathway: by similarity
Member: Ectonucleoside triphosphate diphosphohydrolase 5, gene ENTPD5, UniProt Q9QYC8, EC 3.6.1.6
  a ribonucleoside 5'-diphosphate + H2O => a ribonucleoside 5'-phosphate + phosphate + H(+) [RHEA:36799]
  GDP + H2O => GMP + phosphate + H(+) [RHEA:22156]
  UDP + H2O => UMP + phosphate + H(+) [RHEA:64876]
  IDP + H2O => IMP + phosphate + H(+) [RHEA:35207]
  CDP + H2O => CMP + phosphate + H(+) [RHEA:64880]
  ADP + H2O => AMP + phosphate + H(+) [RHEA:61436]
  Cofactors: Ca(2+), Mg(2+)
  Location: Endoplasmic reticulum. Secreted
  Function: Hydrolyzes nucleoside diphosphates with a preference for GDP, IDP and UDP compared to ADP and CDP (By similarity). In the lumen of the endoplasmic reticulum, hydrolyzes UDP that acts as an end-product feedback inhibitor of the UDP-Glc:glycoprotein glucosyltransferases. UMP can be transported back by an UDP-sugar antiporter to the cytosol where it is consumed to regenerate UDP-glucose. Therefore, it positively regulates protein reglucosylation by clearing UDP from the ER lumen and by promoting the regeneration of UDP-glucose. Protein reglucosylation is essential to proper glycoprotein folding and quality control in the ER (By similarity).
  Evidence for the pathway: by similarity
Member: Polyprenal reductase, gene Srd5a3, UniProt C7T2J9, EC 1.3.1.94, 1.3.1.22
  a di-trans,poly-cis-polyprenal + NADPH + H(+) => a di-trans,poly-cis-dolichal + NADP(+) [RHEA:80727]
  a 3-oxo-Delta(4)-steroid + NADPH + H(+) => a 3-oxo-5alpha-steroid + NADP(+) [RHEA:54384]
  5alpha-androstan-3,17-dione + NADP(+) => androst-4-ene-3,17-dione + NADPH + H(+) [RHEA:50816]
  testosterone + NADPH + H(+) => 17beta-hydroxy-5alpha-androstan-3-one + NADP(+) [RHEA:50820]
  Location: Endoplasmic reticulum membrane; Multi-pass membrane protein
  Function: Plays a key role in early steps of protein N-linked glycosylation by being involved in the conversion of polyprenol into dolichol (By similarity). Acts as a polyprenal reductase that mediates the reduction of polyprenal into dolichal in a NADP-dependent mechanism (By similarity). Dolichols are required for the synthesis of dolichol-linked monosaccharides and the oligosaccharide precursor used for N-glycosylation (By similarity). Also able to convert testosterone (T) into 5-alpha-dihydrotestosterone (DHT) (By similarity).
  Evidence for the pathway: by similarity

Pathway: protein glycosylation (protein modification) in Mesocricetus auratus (Golden hamster).
